Type: complex
Organism: Homo sapiens

Targets:
- [this complex] up-regulates RNA_splicing (phenotype) (indirect). PMID 30765414

Regulator: U2 snRNP complex
Identifier: SIGNOR-C479
Members: HTATSF1, SF3B1, SNRPB2, SNRPA1, SNRPB, SNRPE, SNRPF, SNRPG, SNRPD1, SNRPD2, SNRPD3, SF3A3, SF3B2, SF3B3, SF3B4, SF3A2, SF3A1, DDX46, PHF5A, SNIP1, BUD13, SF3B5, RBMX2, SF3B6